Category: Stress-induced polymorphic ventricular tachycardia
Organism: Homo sapiens
Source: DisGeNet, disease

Members (4):
- CALM1, CASQ2, RYR2, TECRL